Organism: Homo sapiens
Source: HGNC, mainclass

Members (22):
AREL1, G2E3, HACE1, HECTD1, HECTD2, HECTD3, HECTD4, HECW1, HECW2, HUWE1, ITCH, NEDD4, NEDD4L, SMURF1, SMURF2, TRIP12, UBE3A, UBE3B, UBE3C, UBR5, WWP1, WWP2

Category: HECT domain containing